Pathway figure: UV lesions and their repair
Paper: Surviving the sun: Repair and bypass of DNA UV lesions. Wei Yang. Protein Sci. 2011 Nov;20(11):1781-1789. PMC3267942, F1
Automatic matches of the figure's words to Homo sapiens gene names (unchecked): GCGR, CPD, FUS, TRG, TRD, TRA, ERCC4, XPA, TRB, NR1H2, XPC, DDB2

Caption: UV lesions and their repair. A: Diagrams of CPD, 6-4 and dewar photoproduct and three different repair pathways. B: An outline of multiple steps in NER. Each step is labeled in bold font and dark blue. UV lesions are represented by red TT with an inverted V above. The NER pathway is divided into global genome (GGR, highlighted in dark red) or transcription coupled repair (TCR, in pale green) based on how lesions are initially recognized. The two branches converge afterwards. Proteins responsible for each step are shown above (bacterial) or below (eukaryotic) each arrow. In the TCR branch RNA polymerase and co-factors are omitted for clarity. C: Bypass of UV lesions during replication is achieved by either translesion synthesis (TLS) or homologous recombination (HR). The template strands are shown in black and daughter strands in blue.
